Pathway figure: Glycolysis in cardiomyocytes is upregulated in the oxaliplatin treated mice
Paper: Oxaliplatin-induced cardiotoxicity in mice is connected to the changes in energy metabolism in the heart tissue. Junwei Du, et al. Cardiooncology. 2026;12(NA). PMC13005559, F5
Possible Homo sapiens genes, matched automatically to the figure's text: HT, PGK1, HK1, HK2, HK3, GCK, PGAM1, PGAM2, FBP2, ENO3, ENO2, ENO1, ALDOB, ALDOA, TPI1, GAPDH, LDHA, PKM, LDHB
Possible Mus musculus genes, matched automatically to the figure's text: Ht, mct1, Pgk1, Hk1, Hk2, Hk3, Gck, Gpi1, Pgam1, Pgam2, Fbp2, Eno3, Eno2, Eno1, Aldob, Aldoa, Tpi1, Gapdh, Ldha, Pkm, Ldhb

Caption: Glycolysis in cardiomyocytes is upregulated in the oxaliplatin treated mice. Abbreviations: ALDOA, aldolase A (Aldoa); ALDOB, aldolase B (Aldob); ENO1/2/3, enolase 1, 2 and 3 (Eno1, Eno2 and Eno3); FBP2, fructose-bisphosphatase 2 (Fbp2), GAPDH, glyceraldehyde-3-phosphate dehydrogenase (Gapdh); GCK, glucokinase (Gck); GLUT1, glucose transporter 1 (Slc2a1); GLUT3, glucose transporter 3 (Slc2a3); GLUT4, Insulin-responsive glucose transporter 4 (Slc2a4); GPI1, glucose-6-phosphate Isomerase 1 (Gpi1); HK1, HK2, HK3 hexokinase 1, 2 ,3 (HK1, HK2, Hk3); LDHA, LDHB, lactose dehydrogenase A, B (Ldh1,Ldhb); MCT1,MCT3,MCT6 monocarboxylic acid transporters 1, 3, 6 (Slc16a1, Slc16a3, Slc16a6); PGAM1, phosphoglycerate mutase 1 (Pgam1); PGAM2, phosphoglycerate mutase 2 (Pgam2); PGK1, phosphoglycerate Kinase 1, (Pgk1); PFKL, phosphofructokinase-liver type (Pfkl); PKFM, phosphofructokinase-muscle type (Pfkm); and PKFP, phosphofructokinase-platelet type (Pfkp); PKM, pyruvate kinase-muscle type (Pkm); TPI1, topoisomerase 1 (Tpi1). The schematics is in part based on KEGG Pathways and ref [55]. Based on RNA-seq analysis on n = 4 control and n = 5 oxaliplatin-treated mice
